Organism: Homo sapiens
Category: Metabolic

Compounds and other labels in the diagram:
Amino acids; Protein

Pathway: Pinatuzumab vedotin Drug Metabolism (SMP0129790)